N-isovalerylglycine
Rattus norvegicus, Comparative Toxicogenomics Database, MeSH C005916

Effects on cell and tissue processes:
- [Sodium Fluoride affects metabolic process] which results in decreased abundance of N-isovalerylglycine, in Serum (PMID 34089294)
